Pathway: LPS O-antigen biosynthesis
Organism: Salmonella typhimurium (strain LT2 / SGSC1412 / ATCC 700720)

Class: Bacterial outer membrane biogenesis

Member: dTDP-glucose 4,6-dehydratase, gene rfbB (STM2097), UniProt P26391, EC 4.2.1.46
  dTDP-alpha-D-glucose = dTDP-4-dehydro-6-deoxy-alpha-D-glucose + H2O [RHEA:17221] PMID:11796113
  Cofactors: NAD(+)
  Evidence for the pathway: by similarity
Member: dTDP-4-dehydrorhamnose 3,5-epimerase, gene rfbC (STM2094), UniProt P26394, EC 5.1.3.13
  dTDP-4-dehydro-6-deoxy-alpha-D-glucose = dTDP-4-dehydro-beta-L-rhamnose [RHEA:16969] PMID:17046787
  Function: Catalyzes the epimerization of the C3' and C5'positions of dTDP-6-deoxy-D-xylo-4-hexulose, forming dTDP-6-deoxy-L-lyxo-4-hexulose.
  Evidence for the pathway: curator inference (PMID:1710759)
Member: dTDP-4-dehydrorhamnose reductase, gene rfbD (STM2096), UniProt P26392, EC 1.1.1.133
  dTDP-beta-L-rhamnose + NADP(+) = dTDP-4-dehydro-beta-L-rhamnose + NADPH + H(+) [RHEA:21796] PMID:12057193
  Cofactors: Mg(2+)
  Function: Involved in the biosynthesis of the dTDP-L-rhamnose which is an important component of lipopolysaccharide (LPS). Catalyzes the reduction of dTDP-6-deoxy-L-lyxo-4-hexulose to yield dTDP-L-rhamnose. RmlD uses NADH and NADPH nearly equally well.
  Evidence for the pathway: by similarity
Member: Glucose-1-phosphate cytidylyltransferase, gene rfbF (STM2092), UniProt P26396, EC 2.7.7.33
  alpha-D-glucose 1-phosphate + CTP + H(+) = CDP-D-glucose + diphosphate [RHEA:18213]
  Cofactors: Mg(2+)
Member: CDP-glucose 4,6-dehydratase, gene rfbG (STM2091), UniProt P26397, EC 4.2.1.45
  CDP-D-glucose = CDP-4-dehydro-6-deoxy-D-glucose + H2O [RHEA:17153]
  Cofactors: NAD(+)
Member: Lipopolysaccharide biosynthesis protein RfbH, gene rfbH (STM2090), UniProt P26398
  Cofactors: pyridoxal 5'-phosphate
Member: Protein RfbI, gene rfbI (STM2093), UniProt P26395
  Cofactors: [2Fe-2S] cluster
Member: CDP-abequose synthase, gene rfbJ (STM2089), UniProt P0A1P4, EC 1.1.1.341
  CDP-alpha-D-abequose + NADP(+) = CDP-4-dehydro-3,6-dideoxy-alpha-D-glucose + NADPH + H(+) [RHEA:34563] PMID:2793832
  Evidence for the pathway: experimental (PMID:2793832)
Member: Phosphomannomutase, gene rfbK (STM2083), UniProt P26405, EC 5.4.2.8
  alpha-D-mannose 1-phosphate = D-mannose 6-phosphate [RHEA:11140]
  Cofactors: Mg(2+)
  Location: Cell membrane; Multi-pass membrane protein
  Function: Involved in GDP-mannose biosynthesis which serves as the activated sugar nucleotide precursor for mannose residues in cell surface polysaccharides. This enzyme participates in synthesis of the LPS group B O antigen.
Member: Mannose-1-phosphate guanylyltransferase RfbM, gene rfbM (STM2084), UniProt P26404, EC 2.7.7.13
  alpha-D-mannose 1-phosphate + GTP + H(+) = GDP-alpha-D-mannose + diphosphate [RHEA:15229] PMID:8922954
Member: O-antigen chain rhamnosyltransferase RfbN, gene rfbN (STM2085), UniProt P26403, EC 2.4.1.377
  alpha-D-galactosyl-di-trans,octa-cis-undecaprenyl diphosphate + dTDP-beta-L-rhamnose => alpha-L-rhamnosyl-(1->3)-alpha-D-galactosyl-1-diphospho-di-trans,octa-cis-undecaprenol + dTDP + H(+) [RHEA:66952] PMID:7684736
  Function: Rhamnosyltransferase involved in the biosynthesis of the repeat unit of the lipopolysaccharide (LPS) O-antigen region (PubMed:7684736). Catalyzes the addition of a rhamnose to the galactosyl-undecaprenyl diphosphate intermediate (PubMed:7684736).
  Evidence for the pathway: experimental (PMID:7684736)
Member: Undecaprenyl-phosphate galactose phosphotransferase, gene rfbP (STM2082), UniProt P26406, EC 2.7.8.6
  di-trans,octa-cis-undecaprenyl phosphate + UDP-alpha-D-galactose = alpha-D-galactosyl-di-trans,octa-cis-undecaprenyl diphosphate + UMP [RHEA:11652]
  Location: Cell inner membrane; Multi-pass membrane protein
Member: O-antigen chain mannosyltransferase RfbU, gene rfbU (STM2086), UniProt P26402, EC 2.4.1.378
  alpha-L-rhamnosyl-(1->3)-alpha-D-galactosyl-1-diphospho-di-trans,octa-cis-undecaprenol + GDP-alpha-D-mannose => alpha-D-Man-(1->4)-alpha-L-Rha-(1->3)-alpha-D-Gal-di-trans,octa-cis-undecaprenyl diphosphate + GDP + H(+) [RHEA:66956] PMID:7684736
  Evidence for the pathway: experimental (PMID:7684736)
Member: Abequosyltransferase RfbV, gene rfbV (STM2087), UniProt P26401, EC 2.4.1.60
  CDP-alpha-D-abequose + alpha-D-Man-(1->4)-alpha-L-Rha-(1->3)-alpha-D-Gal-di-trans,octa-cis-undecaprenyl diphosphate = alpha-D-Abe-(1->3)-alpha-D-Man-(1->4)-alpha-L-Rha-(1->3)-alpha-D-Gal-di-trans,octa-cis-undecaprenyl diphosphate + CDP + H(+) [RHEA:34183] PMID:4297268
  Function: Catalyzes the transfer of CDP-abequose on D-mannosyl-L-rhamnosyl-D-galactose-1-diphospholipid to yield D-abequosyl-D-mannosyl-rhamnosyl-D-galactose-1-diphospholipid.
Member: Putative O-antigen transporter, gene rfbX (STM2088), UniProt P26400
  Location: Cell inner membrane; Multi-pass membrane protein
  Function: May be involved in the translocation process of the nascent O-polysaccharide molecules and/or its ligation to lipid A core units.
Member: O-antigen polymerase, gene rfc (STM1332), UniProt P0A235, EC 2.4.99.27
  n lipid-linked O-antigen repeat units = a lipid-linked O antigen + (n-1) polyisoprenyl diphosphate.
  Location: Cell inner membrane; Multi-pass membrane protein
  Evidence for the pathway: experimental (PMID:1707412)
Member: Glucose-1-phosphate thymidylyltransferase, gene rmlA (STM2095), UniProt P26393, EC 2.7.7.24
  dTTP + alpha-D-glucose 1-phosphate + H(+) = dTDP-alpha-D-glucose + diphosphate [RHEA:15225] PMID:8382158
  Cofactors: Mg(2+)
Member: Undecaprenyl-phosphate alpha-N-acetylglucosaminyl 1-phosphate transferase, gene wecA (STM3918), UniProt Q9L6R7, EC 2.7.8.33
  di-trans,octa-cis-undecaprenyl phosphate + UDP-N-acetyl-alpha-D-glucosamine = N-acetyl-alpha-D-glucosaminyl-di-trans,octa-cis-undecaprenyl diphosphate + UMP [RHEA:28090]
  Cofactors: Mg(2+), Mn(2+)
  Regulation: Inhibited by tunicamycin.
  Location: Cell inner membrane; Multi-pass membrane protein
  Evidence for the pathway: by sequence model
